Escherichia coli str. B substr. BL21(DE3) (BioModels MODEL2408040002): Biosynthesis of siderophore group nonribosomal peptides
Organism: Escherichia coli
4 reactions and 4 genes.
The model assigns no subsystems; reactions are grouped by the KEGG pathway of their KEGG reaction, so a group may be only a fragment of its pathway.

1. Isochorismate synthase (ICHORS_copy1), EC 5.4.4.2
   Chorismate -> Isochorismate  (cytosol)
   Genes: entC [ECD_00560]
   Rhea 18985, 18986; KEGG R01717; MetaNetX MNXR100784

2. Isochorismate synthase (ICHORS_copy2), EC 5.4.4.2
   Chorismate <-> Isochorismate  (cytosol)
   Genes: menF [ECD_02192]
   Rhea 18985, 18986; KEGG R01717; MetaNetX MNXR100784

3. Isochorismatase (ICHORT), EC 3.3.2.1
   H2O + Isochorismate -> 2,3-Dihydro-2,3-dihydroxybenzoate + Pyruvate  (cytosol)
   Genes: entB [ECD_00562]
   Rhea 11112, 11113; KEGG R03037; MetaNetX MNXR100785

4. 2,3-dihydro-2,3-dihydroxybenzoate dehydrogenase (DHBD), EC 1.3.1.28
   2,3-Dihydro-2,3-dihydroxybenzoate + Nicotinamide adenine dinucleotide <-> 2,3-Dihydroxybenzoate + H+ + Nicotinamide adenine dinucleotide - reduced  (cytosol)
   Genes: entA [ECD_00563]
   Rhea 23824, 23825; KEGG R01505; MetaNetX MNXR97368